Curated chemical-gene interactions, Comparative Toxicogenomics Database
Organism: Rattus norvegicus

The compound results in increased expression of mRNA:
- Abcb1b, Acsl3, Aen, Akr7a3, Aldh1a1, ALDH1A4, Atp6v1d, Bax, Btg2, C7, Cblc, Ccng1, Cd276, Cdkn1a, Cryab, Cyp2c13, Cyp4f5, Ddah1, Epcam, Ephx1, Fas, Gria3, Gstm1, Il2ra, Mgmt, Pbsn, Phlda3, Rhobtb2, Serpina7, Sulf2, Zmat3 (PMID 17070881)

The compound results in decreased expression of mRNA:
- Acmsd, Apoa2, Apoa4, Apoc3, Cpq, Fhit, Hsd17b6, Nupr1, Or2at1, Slc16a10, Spink1, Sugct, Sult2a1 (PMID 17070881)

The compound results in increased expression of protein:
- Afp (PMID 15804453)
- Mki67 (PMID 37527026)

The compound results in decreased activity of protein:
- Cat (PMID 16445897)

The compound results in increased phosphorylation of protein:
- H2ax (PMID 37527026)

Interactions in context:
- diphenyldiselenide inhibits the reaction [the compound results in increased expression of AFP protein] (PMID 15804453)
- diphenyldiselenide inhibits the reaction [the compound results in decreased activity of CAT protein] (PMID 16445897, 18818063)
- m-trifluoromethyl-diphenyl diselenide inhibits the reaction [the compound results in decreased activity of CAT protein] (PMID 18818063)

Compound: 2-nitropropane (MeSH C016617)
